Pathway figure: Controversial Role of Vitamin D in Thyroid Cancer Prevention
Paper: The Controversial Role of Vitamin D in Thyroid Cancer Prevention. Ana Palanca, et al. Nutrients. 2022 Jul;14(13):2593. PMC9268358, F1

Caption: Vitamin D-regulated pathways in cancer. Cancer-related intracellular non-genomic and genomic mechanisms of molecular pathway regulation by vitamin D and intracellular molecular factors regulated by vitamin D. Non-genomic activation of PI3K and MAP kinases occurs downstream of ligand-bound VDR. FoxO3a/4 signalling and the expression of p27 cyclin-dependent kinase accumulation can result from vitamin D/VDR activation of PI3K signalling. Genomic effects involve regulatory effects of nuclear ligand-bound VDR at responsive gene elements. Nuclear ligand-bound VDR also inhibits β-catenin signalling. Decreased TNFα and IL-6 signalling induced by vitamin-D can have intercellular effects by inhibition of pro-tumorigenic inflammation.
